Regulon: FabR regulon
Species: Aggregatibacter aphrophilus NJ8700
Database: RegPrecise 3
Biological process: Fatty acid biosynthesis
Effector: Unsaturated acyl-ACP; Unsaturated acyl-CoA
Regulator family: TetR
Regulator locus tag: NT05HA_2007
Regulog: FabR - Pasteurellales
Regulator type: Transcription factor
Regulation mode: repressor
Size: 3 genes in 3 operons
Method: comparative genomics reconstruction; positions are relative to the first gene's start codon

Regulated operons:
Operon fabA
  Site: GGCGTACAAGTGTTAGCT at -101 (score 6.2)
  fabA (NT05HA_0871): 3-hydroxydecanoyl-[acyl-carrier-protein] dehydratase (EC 4.2.1.60)
Operon fabB
  Site: AGCTAACAAATGTAAGTC at -51 (score 4.3)
  fabB (NT05HA_1266): 3-oxoacyl-[acyl-carrier-protein] synthase, KASI (EC 2.3.1.41)
Operon lcfH
  Site: AGCGCACAACTGTTAGCT at -36 (score 5.7)
  lcfH (NT05HA_0066): putative long-chain-fatty-acid--CoA ligase
